Regulator: AHDC1 (AT-hook DNA binding motif containing 1)
Species: Homo sapiens
Database: CollecTRI2
Regulator class: DNA-binding transcription factor
Content: signed links from curated resources and from text mining of abstracts (ExTRI2); counts in brackets are statements of an increase or a decrease

Activated targets (2):
- SMARCA4 (SWI/SNF related BAF chromatin remodeling complex subunit ATPase 4): ExTRI2; PMID 36194562
- BRD4 (bromodomain containing 4): ExTRI2; PMID 36194562

Repressed targets (6):
- FAM76A (family with sequence similarity 76 member A): ExTRI2; PMID 36054313
- PPP1R8 (protein phosphatase 1 regulatory subunit 8): ExTRI2; PMID 36054313
- RPA2 (replication protein A2): ExTRI2; PMID 36054313
- SMPDL3B (sphingomyelin phosphodiesterase acid like 3B): ExTRI2; PMID 36054313
- STX12 (syntaxin 12): ExTRI2; PMID 36054313
- THEMIS2 (thymocyte selection associated family member 2): ExTRI2; PMID 36054313
